Left side:
- 2 x a 1-acyl-sn-glycero-3-phospho-(1D-myo-inositol) [1-acyl-sn-glycero-3-phospho-1D-myo-inositol(1−)]: CHEBI:64771; formula C10H17O12PR, charge -1; SMILES *C(=O)OC[C@@H](O)COP(=O)([O-])O[C@@H]1[C@H](O)[C@H](O)[C@@H](O)[C@H](O)[C@H]1O
Right side:
- sn-glycero-3-phospho-1D-myo-inositol [1-(sn-glycero-3-O-phosphonato)-1D-myo-inositol]: CHEBI:58444; formula C9H18O11P, charge -1; SMILES O=P([O-])(OC[C@H](O)CO)O[C@@H]1[C@H](O)[C@H](O)[C@@H](O)[C@H](O)[C@H]1O
- a 1,2-diacyl-sn-glycero-3-phospho-(1D-myo-inositol) [1-phosphatidyl-1D-myo-inositol(1−)]: CHEBI:57880; formula C11H16O13PR2, charge -1; SMILES *C(=O)OC[C@H](COP(=O)([O-])O[C@@H]1[C@H](O)[C@H](O)[C@@H](O)[C@H](O)[C@H]1O)OC(*)=O
Reaction SMILES (left to right): *C(=O)OC[C@@H](O)COP(=O)([O-])O[C@@H]1[C@H](O)[C@H](O)[C@@H](O)[C@H](O)[C@H]1O.*C(=O)OC[C@@H](O)COP(=O)([O-])O[C@@H]1[C@H](O)[C@H](O)[C@@H](O)[C@H](O)[C@H]1O>>O=P([O-])(OC[C@H](O)CO)O[C@@H]1[C@H](O)[C@H](O)[C@@H](O)[C@H](O)[C@H]1O.*C(=O)OC[C@H](COP(=O)([O-])O[C@@H]1[C@H](O)[C@H](O)[C@@H](O)[C@H](O)[C@H]1O)OC(*)=O
Status: approved, chemically balanced.

Literature: PMID:10497163

These participants make up RHEA:33167: 2 a 1-acyl-sn-glycero-3-phospho-(1D-myo-inositol) = sn-glycero-3-phospho-1D-myo-inositol + a 1,2-diacyl-sn-glycero-3-phospho-(1D-myo-inositol)
